β-alanine biosynthesis IV

Organisms with evidence: Saccharomyces cerevisiae
Source: MetaCyc

Reaction steps:
1. spermine + oxygen + H2O => spermidine + 3-aminopropanal + hydrogen peroxide (EC 1.5.3.17, 1.5.3.16; RXN-9015)
   enzyme: spermine oxidase [Arabidopsis thaliana], encoded by PAO1 (At5g13700); cofactors: FAD; located in peroxisome
   enzyme: spermine oxidase [Arabidopsis thaliana], encoded by PAO4 (At1g65840); located in peroxisome
   enzyme: spermine oxidase [Homo sapiens], encoded by SMOX (UNQ3039/PRO9854)
   enzyme: spermine oxidase [Arabidopsis thaliana], encoded by PAO3 (At3g59050); cofactors: FAD; inhibited by putrescine, aminoguanidinium, guazatine; located in peroxisome
   enzyme: spermine oxidase [Saccharomyces cerevisiae], encoded by FMS1 (YMR020W); cofactors: FAD
2. 3-aminopropanal + NAD(P)+ + H2O => β-alanine + NAD(P)H + 2 H+ (EC 1.2.1.8; RXN-6382)
   enzyme: 3-aminopropanal:NAD(P)+ oxidoreductase [Saccharomyces cerevisiae], encoded by ALD2 (YMR170C), ALD3 (YMR169C); located in cytosol
   enzyme: 3-aminopropionaldehyde dehydrogenase, gene not recorded; inhibited by N-ethylmaleimide, p-chloromercuribenzoate
   enzyme: aminopropionaldehyde dehydrogenase, gene not recorded (protein aminopropionaldehyde dehydrogenase subunit); inhibited by p-chloromercuribenzoate

Genes (7): PAO1, PAO4, SMOX, PAO3, FMS1, ALD2, ALD3

Identifier: PWY-5760
Synonyms: β-alanine biosynthesis IV
Pathway class: β Alanine Biosynthesis
Linked pathways: β-alanine -> phosphopantothenate biosynthesis I; spermine -> spermine biosynthesis
Expected taxonomic range: Fungi
References: PMID 12670477, 10407263, 9473035, 11154694

Summary:
The production of β-alanine in Saccharomyces cerevisiae has been shown to be dependent on the degradation of the polyamines spermidine and spermine via 3-aminopropanal [PMID 11154694].

The formation of β-alanine from spermine is catalyzed by a FAD-dependent non-specific polyamine oxidase, encoded by the FMS1 gene [PMID 11154694, 12670477]. The 3-aminopropanal produced can be oxidized to β-alanine by one of the three cytoplasmic aldehyde dehydrogenases identified in the yeast genome [PMID 9473035, 10407263].
